Pathway figure: Pathways of PAH activation
Paper: Human Aldo-Keto Reductases and the Metabolic Activation of Polycyclic Aromatic Hydrocarbons. Trevor M. Penning. Chem Res Toxicol. 2014 Nov 17;27(11):1901-1917. PMC4237494, Figure 2
Automatic matches of the figure's words to Homo sapiens gene names (unchecked): SIL1, CNR1, AKR1A1

Caption: Pathways of PAH activation. Three pathways are shown: the radical-cation pathway catalyzed by P450 peroxidase activity, the diol-epoxide pathway that gives rise to anti-B[a]PDE, and the o-quinone pathway that gives rise to B[a]P-7,8-dione.
